FTLP2 (Homo sapiens): relations recorded in Comparative Toxicogenomics Database

FTLP2 is affected by Arsenic [PMID 32525701]; bisphenol A [PMID 27685785]; chloropicrin [PMID 26352163, 28476498]; temozolomide [PMID 31758290].